Text mining of the figure suggests these Homo sapiens genes: TLR4, NLRP3, IL1B, IL6
Text mining of the figure suggests these Mus musculus genes: Tlr4, Nlrp3, Il6

Caption: Schematic diagram of SHMOs exerting anti-inflammatory effects in NEC. Pooled SHMOs mixture attenuated hyper-expressed TLR4, inhibited NF-κB-mediated production of inflammatory cytokines, attenuated mitochondrial dysfunction and NLRP3 activation, and thereby mitigated inflammatory injury in NEC. The red arrows indicate the change of signaling molecules after exposure to SHMOs; the red lines indicate the potential steps that SHMOs might affect in the pathway. IκB-α, inhibitor κB-α; IL-1β, interleukin-1β; IL-6, interleukin-6; LPS, lipopolysaccharide; NF-κB, nuclear factor-κB; NLRP3, nod-like receptor pyrin 3; TNF-α, tumor necrosis factor-α; TLR4, toll like receptor 4
Paper: Sialylated human milk oligosaccharides prevent intestinal inflammation by inhibiting toll like receptor 4/NLRP3 inflammasome pathway in necrotizing enterocolitis rats. Wenting Zhang, et al. Nutr Metab (Lond). 2021;18:5. PMC7789326, F4
Pathway figure: SHMOs exerting anti-inflammatory effects in NEC
